Pik3cb: innate immunity interactions
Curated in InnateDB. Organism: Mus musculus.

Pik3r1 physically interacts with Pik3cb (physical interaction). coimmunoprecipitation, macrophage, ascites, PMID 18250410
Tal1 interacts with Pik3cb (physical association; Pik3cb dna). chromatin immunoprecipitation assay, hematopoietic progenitor cell, hematopoietic cell line, PMID 19346495